Organism: Mus musculus
Source: TRRUST v2
Content: regulatory links found by sentence-based text mining and checked by hand

Activated targets (1):
- Myf5 (myogenic factor 5): PMID 19100730

Repressed targets (4):
- Otx2 (orthodenticle homeobox 2): PMID 22566684
- Mbp (myelin basic protein): PMID 17959798
- Loricrin (loricrin cornified envelope precursor protein): PMID 23341029
- Mpz (myelin protein zero): PMID 17959798

Targets, direction not stated (1):
- Egr2 (early growth response 2): PMID 11782409, 12198163

Transcription factor: Pou3f1 (POU domain, class 3, transcription factor 1)
